# Mitochondrial ornithine transporter 1 (gene SLC25A15, UniProt Q9Y619, HMDBP02312, locus 13q14); also called Solute carrier family 25 member 15

Organism: Homo sapiens
Type: enzyme
Location: Mitochondrion inner membrane; Multi-pass membrane protein
General function: Involved in transporter activity
Specific function: Ornithine transport across inner mitochondrial membrane, from the cytoplasm to the matrix.
Domains: Mito_carr (PF00153)

## Associated metabolites
Ornithine (PMID 14759633, 16940241)

## Pathways
Arginine and proline metabolism (map00330); Arginine: Glycine Amidinotransferase Deficiency (AGAT Deficiency) (SMP00362); Argininemia (SMP00357); Argininosuccinic Aciduria (SMP00003); Carbamoyl Phosphate Synthetase Deficiency (SMP00002); Citrullinemia Type I (SMP00001); Creatine deficiency, guanidinoacetate methyltransferase deficiency (SMP00504); Guanidinoacetate Methyltransferase Deficiency (GAMT Deficiency) (SMP00188); Hyperornithinemia with gyrate atrophy (HOGA) (SMP00505); Hyperornithinemia-hyperammonemia-homocitrullinuria [HHH-syndrome] (SMP00506); Hyperprolinemia Type I (SMP00361); Hyperprolinemia Type II (SMP00360); L-arginine:glycine amidinotransferase deficiency (SMP00507); Ornithine Aminotransferase Deficiency (OAT Deficiency) (SMP00363); Ornithine Transcarbamylase Deficiency (OTC Deficiency) (SMP00205); Prolidase Deficiency (PD) (SMP00207); Prolinemia Type II (SMP00208); Urea Cycle (SMP00059)

## Gene Ontology
Biological process: mitochondrial ornithine transport; urea cycle; cellular amino acid metabolic process
Cellular component: mitochondrial inner membrane; integral to membrane
Component: mitochondrial inner membrane; organelle inner membrane; organelle membrane; membrane; cell part
Function: binding; transporter activity
Molecular function: L-ornithine transmembrane transporter activity
Process: transmembrane transport; transport; establishment of localization

## References
PMID 15489334, PMID 15057823, PMID 15498874, PMID 10369256, PMID 12807890, PMID 10805333, PMID 11668643, PMID 11552031, PMID 11814739, PMID 16601889, PMID 19242930